References for The Peroxisomal Pore-forming Pex11 (Pex11) Family (TC 1.A.101)
============================================================

Jaiteh, M., A. Taly, and J. Hénin. (2016). Evolution of Pentameric Ligand-Gated Ion Channels: Pro-Loop Receptors. PLoS One 11: e0151934.
Mindthoff S., Grunau S., Steinfort LL., Girzalsky W., Hiltunen JK., Erdmann R. and Antonenkov VD. (2015). Peroxisomal Pex11 is a pore-forming protein homologous to TRPM channels. Biochim Biophys Acta. 1863(2):271-283.
Schrader, M., B.E. Reuber, J.C. Morrell, G. Jimenez-Sanchez, C. Obie, T.A. Stroh, D. Valle, T.A. Schroer, and S.J. Gould. (1998). Expression of PEX11beta mediates peroxisome proliferation in the absence of extracellular stimuli. J. Biol. Chem. 273: 29607-29614.
Taylor, R.L., M.T. Handley, S. Waller, C. Campbell, J. Urquhart, A.M. Meynert, J.M. Ellingford, D. Donnelly, G. Wilcox, I.C. Lloyd, H. Mundy, D.R. FitzPatrick, C. Deshpande, J. Clayton-Smith, and G.C. Black. (2017). Novel PEX11B Mutations Extend the Peroxisome Biogenesis Disorder 14B Phenotypic Spectrum and Underscore Congenital Cataract as an Early Feature. Invest Ophthalmol Vis Sci 58: 594-603.
Tian, Y., L. Zhang, Y. Li, J. Gao, H. Yu, Y. Guo, and L. Jia. (2020). Variant analysis of PEX11B gene from a family with peroxisome biogenesis disorder 14B by whole exome sequencing. Mol Genet Genomic Med 8:.